2 reactions in ModelSEED biochemistry, ordered through shared intermediates.

1. rxn45148 | unnamed reaction | 3 H+ [inside] + Nitrate [inside] + Menaquinols [inside] <=> H2O [inside] + 2 H+ [outside] + Nitrite [inside] + Menaquinones [inside]
2. rxn46636 | formate dehydrogenase (menaquinone) | Formate [outside] + 2 H+ [inside] + Menaquinones [inside] <=> CO2 [outside] + H+ [outside] + Menaquinols [inside]

Name of this MetaCyc pathway: nitrate reduction III (dissimilatory)
Classes: Nitrate Reduction; Electron Transfer; Nitrogen Compound Metabolism; Anaerobic Respiration; ; Inorganic Nutrient Metabolism; Generation of Precursor Metabolite and Energy; Degradation/Utilization/Assimilation